Relations of Homo sapiens trans-dodec-2-enoyl-CoA(4-) in Recon X, through Pathway Commons
The pairs below are inferred automatically from reactions and complexes. Any citations are for those, not for the pair itself.

trans-dodec-2-enoyl-CoA(4-) is produced from (S)-3-hydroxylauroyl-CoA [PMID 8012501, 8188243]; cis-dodec-3-enoyl-CoA(4-) [PMID 2303409, 10419495, 15351645]; coenzyme A(4-) [PMID 18678604]; coenzyme Q10 [PMID 1774065, 3597357, 6240978, 7876265, 17603022]; lauroyl-CoA(4-) [PMID 1540149, 1774065, 3597357, 6240978, 7876265, 12654921 and 2 more].
trans-dodec-2-enoyl-CoA(4-) is used to produce (S)-3-hydroxylauroyl-CoA [PMID 8012501, 8188243, 13295248]; acetyl-CoA(4-) [PMID 10709653, 11296696, 11330072, 16766224]; cis-dodec-3-enoyl-CoA(4-) [PMID 15351645]; coenzyme A(4-) [PMID 18678604]; decanoyl-CoA(4-) [PMID 10709653, 11296696, 11330072, 16766224]; lauroyl-CoA(4-) [PMID 12654921].
trans-dodec-2-enoyl-CoA(4-) reacts with (R)-carnitine [PMID 18678604]; coenzyme A(4-) [PMID 10709653, 11296696, 11330072, 16766224].